GNA15 (Homo sapiens): relations recorded in Comparative Toxicogenomics Database
Pathway Commons computed the links between genes from records about chemicals. Many just mean that two genes share a chemical or a treatment in the cited papers.

GNA15 has its expression controlled by TGFB1 [PMID 30165855].
GNA15 is affected by (-)-demecolcine [PMID 23649840]; 17beta-estradiol [PMID 9973260, 15231873, 30165855]; 2-palmitoylglycerol [PMID 37199045]; 4,4'-sulfonyldiphenol [PMID 31601247]; Aflatoxin B2 alpha [PMID 30157460]; N(alpha)-methyl-L-tryptophan [PMID 31054353]; Vincristine [PMID 23649840]; aflatoxin B1 [PMID 30157460]; benzo[a]pyrene [PMID 27901495, 30157460]; benzo[e]pyrene [PMID 30157460]; bisphenol A [PMID 31601247]; butan-1-ol [PMID 29432896]; butanal [PMID 26079696]; diuron [PMID 35967413]; formaldehyde [PMID 23649840]; methapyrilene [PMID 30157460]; methyl methanesulfonate [PMID 23649840]; nickel atom [PMID 24768652, 25583101]; nickel sulfate [PMID 22714537]; paracetamol [PMID 26690555, 33387578]; quercetin [PMID 15309432]; valproic acid [PMID 29154799].